RHEA:23340: 3-deoxy-D-manno-octulosonate aldolase

Enzyme classification: EC 4.1.2.23, 3-deoxy-D-manno-octulosonate aldolase
Equation: 3-deoxy-alpha-D-manno-oct-2-ulosonate = D-arabinose + pyruvate
Left side:
- 3-deoxy-alpha-D-manno-oct-2-ulosonate [3-deoxy-α-D-manno-oct-2-ulosonate]: CHEBI:85986; formula C8H13O8, charge -1; SMILES O=C([O-])[C@@]1(O)C[C@@H](O)[C@@H](O)[C@@H]([C@H](O)CO)O1
Right side:
- D-arabinose [D-arabinopyranose]: CHEBI:46994; formula C5H10O5, charge 0; SMILES OC1OC[C@@H](O)[C@@H](O)[C@@H]1O
- pyruvate: CHEBI:15361; formula C3H3O3, charge -1; SMILES CC(=O)C(=O)[O-]
Reaction SMILES (left to right): [H][C@]1([C@H](O)CO)O[C@@](O)(C(=O)[O-])C[C@@H](O)[C@H]1O>>OC1OC[C@@H](O)[C@@H](O)[C@@H]1O.CC(=O)C(=O)[O-]
Status: approved, chemically balanced.
Gene Ontology function: GO:0047439 3-deoxy-D-manno-octulosonate aldolase activity
Cross-references: MetaCyc 4.1.2.23-RXN; KEGG R01576

Literature: PMID:5912115
